G protein-coupled receptor family C group 5 member A
KEGG ortholog K08468
Symbol: GPRC5A

## Functional classification
* KEGG Orthology (KO) > Brite Hierarchies > Protein families: signaling and cellular processes > G protein-coupled receptors
* G protein-coupled receptors > Metabotropic glutamate receptor family > Orphan GPRC5

## Genes in model organisms
* Homo sapiens (human): GPRC5A
* Mus musculus (house mouse): Gprc5a
* Rattus norvegicus (rat): Gprc5a

## References
* Cheng Y and Lotan R. Molecular cloning and characterization of a novel retinoic acid-inducible gene that encodes a putative G protein-coupled receptor. J Biol Chem 273:35008-15 (1998) PMID:9857033
